(11Z,14Z)-Icosadienoyl-CoA (cpd14900) in ModelSEED biochemistry

formula C41H66N7O17P3S, charge -4, mass 1054.0; SMILES CCCCC/C=C\C/C=C\CCCCCCCCCC(=O)SCCNC(=O)CCNC(=O)[C@H](O)C(C)(C)COP(=O)([O-])OP(=O)([O-])OC[C@H]1O[C@@H](n2cnc3c(N)ncnc32)[C@H](O)[C@@H]1OP(=O)([O-])[O-]; InChIKey YCKYOUVXZZJCIU-YGYQDCEASA-J

Synonyms: (11Z,14Z)-eicosadienoyl-CoA; (11Z,14Z)-eicosadienoyl-CoA(4-); (11Z,14Z)-eicosadienoyl-coenzyme A(4-); (11Z,14Z)-icosa-11,14-dienoyl-CoA; (11Z,14Z)-icosadienoyl-coenzyme A(4-); 20:2delta11,14; 3'-phosphonatoadenosine 5'-{3-[(3R)-3-hydroxy-4-({3-[(2-{[(11Z,14Z)-icosa-11,14-dienoyl]sulfanyl}ethyl)amino]-3-oxopropyl}amino)-2,2-dimethyl-4-oxobutyl] diphosphate}; C20:2(omega-6)-CoA(4-)

KEGG C16180; MetaCyc CPD-12646; ChEBI 76410

Formed in:
- 2 NADPH + 3 H+ + Malonyl-CoA + Linoleoyl-CoA => H2O + 2 NADP + CoA + CO2 + (11Z,14Z)-Icosadienoyl-CoA (rxn22043, EC 2.3.1.119)
- NADPH + H+ + (2E,11Z,14Z)-icosa-2,11,14-trienoyl-CoA => NADP + (11Z,14Z)-Icosadienoyl-CoA (rxn41583)
Consumed in:
- H2O + (11Z,14Z)-Icosadienoyl-CoA => CoA + H+ + Icosadienoic acid (rxn11725, EC 3.1.2.-)
- O2 + (11Z,14Z)-Icosadienoyl-CoA + Donor-H2 <=> 2 H2O + Acceptor + (5Z,11Z,14Z)-icosa-5,11,14-trienoyl-CoA (rxn22045)
- O2 + 2 H+ + (11Z,14Z)-Icosadienoyl-CoA + 2 FERROCYTOCHROME-B5 <=> 2 H2O + 8,11,14-Icosatrienoyl-CoA + 2 FERRICYTOCHROME-B5 (rxn40493, EC 1.14.19.-)
- O2 + 2 H+ + (11Z,14Z)-Icosadienoyl-CoA + 2 FERROCYTOCHROME-B5 <=> 2 H2O + (5Z,11Z,14Z)-icosa-5,11,14-trienoyl-CoA + 2 FERRICYTOCHROME-B5 (rxn42239, EC 1.14.19.37)
- H+ + RH + (11Z,14Z)-Icosadienoyl-CoA <=> CoA + a [glycerolipid]-(11Z,14Z)-icosa-11,14-dienoate (rxn48367)
- O2 + 2 H+ + (11Z,14Z)-Icosadienoyl-CoA + 2 Fe(II)-[cytochrome b5] <=> 2 H2O + 8,11,14-Icosatrienoyl-CoA + 2 Fe(III)-[cytochrome b5] (rxn51012)
- O2 + 2 H+ + (11Z,14Z)-Icosadienoyl-CoA + Donor-H2 <=> 2 H2O + (5Z,11Z,14Z)-icosa-5,11,14-trienoyl-CoA + Sulfur-Acceptors (rxn51493)
- O2 + 2 H+ + (11Z,14Z)-Icosadienoyl-CoA + 2 Fe(II)-[cytochrome b5] <=> 2 H2O + (5Z,11Z,14Z)-icosa-5,11,14-trienoyl-CoA + 2 Fe(III)-[cytochrome b5] (rxn52300)